# D-Alanyl-alanyl-poly(glycerolphosphate)
KEGG compound C04457

Properties:
* Formula: H2O(C9H17N2O7P)n

Reactions:
* ATP + D-Alanine + Alanyl-poly(glycerolphosphate) <=> ADP + Orthophosphate + D-Alanyl-alanyl-poly(glycerolphosphate) (R04369, EC 6.3.2.16)

Pathways:
* D-Amino acid metabolism (map00470)

Comment:
* Generic compound in reaction hierarchy

Cross-references:
* PubChem: 7083
* ChEBI: 15798
